ferric citrate transport system substrate-binding protein
KEGG ortholog K23181
Symbol: fecB

Pathways
- ABC transporters (map02010)

Functional classification
- KEGG Orthology (KO) > Brite Hierarchies > Protein families: signaling and cellular processes > Transporters
- Transporters > ABC transporters, prokaryotic type > Metallic cation, iron-siderophore and vitamin B12 transporters > Ferric citrate transporter

Genes in model organisms
- Escherichia coli K-12 MG1655: fecB
- Bacillus subtilis subsp. subtilis 168: yfmC

Cross-references
- COG: COG4594
- TC: 3.A.1.14.1 3.A.1.14.8

References
- Staudenmaier H et al. Nucleotide sequences of the fecBCDE genes and locations of the proteins suggest a periplasmic-binding-protein-dependent transport mechanism for iron(III) dicitrate in Escherichia coli. J Bacteriol 171:2626-33 (1989) PMID:2651410
